Reaction catalysed:
- (+)-kolavelool + S-adenosyl-L-methionine = (+)-O-methylkolavelool + S-adenosyl-L-homocysteine + H(+)
Rhea reactions: (+)-kolavelool + S-adenosyl-L-methionine = (+)-O-methylkolavelool + S-adenosyl-L-homocysteine + H(+) (RHEA:55968)

Swiss-Prot proteins (1 in 1 organisms):
- Herpetosiphon aurantiacus (strain ATCC 23779 / DSM 785 / 114-95): Haur_2147 (A9AWD7)

This is EC 2.1.1.347, (+)-O-methylkolavelool synthase.
Class: Transferases (EC 2.-.-.-) > Transferring one-carbon groups (EC 2.1.-.-) > Methyltransferases (EC 2.1.1.-)
Comments:
- Isolated from the bacterium Herpetosiphon aurantiacus.
